Pathway figure: Reconstruction and optimization of a Pseudomonas putida-Escherichia coli microbial consortium for mcl-PHA production from lignocellulosic biomass
Paper: Reconstruction and optimization of a Pseudomonas putida-Escherichia coli microbial consortium for mcl-PHA production from lignocellulosic biomass. Ruolin Qin, et al. Front Bioeng Biotechnol. 2022;10:1023325. PMC9626825, F1

Caption: Schematic diagram of the metabolic engineering protocol for the production of mcl-PHA by the P. putida-E. coli microbial consortium. Acronyms: X5P, Xylulose 5-phosphate; G3P, Glyceraldehyde-3-phosphate; Acetyl-P, Acetyl Phosphate; G6P, Glucose-6-Phosphate. The red words in the biosynthetic pathway indicate the deletion of corresponding genes. The blue words indicate the overexpression of corresponding genes. The related genetic engineering represented by i∼xii was conducted in this work.
